Compound: C20911
KEGG compound C20911
Also called: Tabtoxin biosynthesis intermediate 1

[Properties]
* Formula: C10H13NO8
* Exact mass: 275.0641
* Mol weight: 275.21

[Reactions]
* N-Acetyl-L-2-amino-6-oxopimelate <=> C20911 (R10884)
* C20911 <=> C20912 (R10885)

[Pathways]
* Monobactam biosynthesis (map00261)

[Cross-references]
* PubChem: 254741374
